Reaction: diphosphate + bicyclogermacrene = (2E,6E)-farnesyl diphosphate
Mass and charge balanced.
Compounds:
- diphosphate (MNXM11; chebi:33019), HO7P2, charge -3, SMILES [H]OP(=O)([O-])OP(=O)([O-])[O-]
- bicyclogermacrene (MNXM1364128; metacycM:CPD-13870), C15H24, charge 0, SMILES C/C1=C/CC/C(C)=C/[C@@H]2[C@H](CC1)C2(C)C
- (2E,6E)-farnesyl diphosphate (MNXM1363833; chebi:175763), C15H25O7P2, charge -3, SMILES CC(C)=CCC/C(C)=C/CC/C(C)=C/COP(=O)([O-])OP(=O)([O-])[O-]

The same reaction in each source database:
- MetaCyc: (2E,6E)-farnesyl diphosphate => bicyclogermacrene + diphosphate

Names: bicyclogermacrene synthase
EC numbers: 4.2.3.100 (bicyclogermacrene synthase)
Source identifiers: MetaCyc RXN-12836
MetaNetX MNXR198064
